HAVCR2: pathway-derived functional interactions
Reactome functional interaction network. Organism: Homo sapiens.

- HAVCR2 is acted on by [expression control] EP300, MAX, NFKB1.
- HAVCR2 is functionally linked, without direction, to [same complex, shared input] LGALS9.